MNXR159419: 2-lysophosphatidylethanolamine O-acyl transferase (16:0/18:3(6Z,9Z,12Z))

Reaction: Phosphatidylethanolamine(16:0/18:3(6Z,9Z,12Z)) + CoA = (6Z,9Z,12Z)-octadecatrienoyl-CoA + 1-hexadecanoyl-sn-glycero-3-phosphoethanolamine
Not balanced or not checked.
Compounds:
- Phosphatidylethanolamine(16:0/18:3(6Z,9Z,12Z)) (MNXM1093851; biggM:pe160183n6)
- CoA (MNXM727276; chebi:57287), C21H32N7O16P3S, charge -4, SMILES CC(C)(COP(=O)([O-])OP(=O)([O-])OC[C@H]1O[C@@H](N2C=NC3=C2N=CN=C3N)[C@H](O)[C@@H]1OP(=O)([O-])[O-])[C@@H](O)C(=O)NCCC(=O)NCCS
- (6Z,9Z,12Z)-octadecatrienoyl-CoA (MNXM1104071; chebi:57363), C39H60N7O17P3S, charge -4, SMILES CCCCC/C=C\C/C=C\C/C=C\CCCCC(=O)SCCNC(=O)CCNC(=O)[C@H](O)C(C)(C)COP(=O)([O-])OP(=O)([O-])OC[C@H]1O[C@@H](N2C=NC3=C2N=CN=C3N)[C@H](O)[C@@H]1OP(=O)([O-])[O-]
- 1-hexadecanoyl-sn-glycero-3-phosphoethanolamine (MNXM32511; chebi:73004), C21H44NO7P, charge 0, SMILES CCCCCCCCCCCCCCCC(=O)OC[C@@H](O)COP(=O)([O-])OCC[NH3+]

The same reaction in each source database:
- BiGG LPEAT_PALM_GLNA_sn2_c (2-lysophosphatidylethanolamine O-acyl transferase (16:0/18:3(6Z,9Z,12Z))): Coenzyme A + Phosphatidylethanolamine(16:0/18:3(6Z,9Z,12Z)) = Gamma-linolenoyl-CoA + 1-Acyl-sn-glycero-3-phosphoethanolamine (n-C16:0)
